# RbsR regulon

Organism: Anoxybacillus flavithermus WK1
Source: RegPrecise 3
Regulator type: Transcription factor
Regulation mode: repressor
Size: 6 genes in 1 operons
Method: comparative genomics reconstruction; positions are relative to the first gene's start codon

Regulated operons:
Operon rbsR-rbsK-rbsD-rbsA-rbsC-rbsB
  Site: ATATGTAACCGGTTACAGAA at -36 (score 6.7)
  rbsR (Aflv_2673): Transcriptional repressor of ribose utilization, LacI family
  rbsK (Aflv_2672): Ribokinase (EC 2.7.1.15)
  rbsD (Aflv_2671): D-ribose pyranase (D-ribose mutarotase) (EC 5.5.1.n1)
  rbsA (Aflv_2670): Ribose ABC transport system, ATP-binding protein RbsA (TC 3.A.1.2.1)
  rbsC (Aflv_2669): Ribose ABC transport system, permease protein RbsC (TC 3.A.1.2.1)
  rbsB (Aflv_2668): Ribose ABC transport system, periplasmic ribose-binding protein RbsB (TC 3.A.1.2.1)

Biological process: Ribose utilization
Effector: Ribose
Regulator family: LacI
Regulator locus tag: Aflv_2673
Regulog: RbsR - Bacillales
